NtrC regulon
Rhodopseudomonas palustris CGA009, RegPrecise 3

Biological process: Nitrogen assimilation
Effector: Phosphorylated NtrB, signal histidine kinase
Regulator family: Fis
Regulator locus tag: RPA2593
Regulog: NtrC - Rhizobiales
Regulator type: Transcription factor
Regulation mode: activator (repressor)
Size: 27 genes in 6 operons
Method: comparative genomics reconstruction; positions are relative to the first gene's start codon

Regulated operons:
- glnB-glnA. Site: TGCTGAATAATTGATCA at -320 (score 4.8). Genes: glnB (RPA2966): Nitrogen regulatory protein P-II; glnA (RPA2967): Glutamine synthetase type I (EC 6.3.1.2).
- nifR3-ntrB-ntrC. Site: TGCTCAAACATTGAGCG at -92 (score 4.6). Genes: nifR3 (RPA2591): Predicted oxidoreductase, FAD binding; ntrB (RPA2592): Nitrogen regulation protein NR(II) (EC 2.7.3.-); ntrC (RPA2593): Nitrogen regulation protein NR(I), Fis family.
- urtA-urtB-urtC-urtD-urtE-ureD-ureA-ureB-RPA3661-ureC. Sites: AGTGCAATAATTAATCA at -246 (score 4); TGATCAATTGTTGTGCT at -216 (score 4.3). Genes: urtA (RPA3669): Urea ABC transporter, substrate-binding component; urtB (RPA3668): Urea ABC transporter, permease component 1; urtC (RPA3667): Urea ABC transporter, permease component 2; urtD (RPA3666): Urea ABC transporter, ATP-binding component 1; urtE (RPA3665): Urea ABC transporter, ATP-binding component 2; ureD (RPA3664): Urease accessory protein, UreD; ureA (RPA3663): Urease, gamma subunit (EC 3.5.1.5); ureB (RPA3662): Urease, beta subunit (EC 3.5.1.5); RPA3661: Metal dependent phosphohydrolase; ureC (RPA3660): Urease, alpha subunit (EC 3.5.1.5).
- uctA-uctB-uctC-uahC-uahB-uahA. Site: TGCACATTGTTTGTGCC at -243 (score 3.7). Genes: uctA (RPA1410): Urea carboxylase-related ABC transporter, substrate-binding component; uctB (RPA1409): Urea carboxylase-related ABC transporter, permease component; uctC (RPA1408): Urea carboxylase-related ABC transporter, ATP-binding component; uahC (RPA1407): Urea carboxylase-related aminomethyltransferase (EC 2.1.2.10); uahB (RPA1406): Urea carboxylase-related aminomethyltransferase (EC 2.1.2.10); uahA (RPA1405): Urea carboxylase (EC 6.3.4.6).
- glnK-amtB. Site: TGCCTGATTATTGATCA at -240 (score 4.4). Genes: glnK (RPA0274): Nitrogen regulatory protein P-II; amtB (RPA0275): Ammonium transporter.
- dppA-dppB-dppC-dppDE. Site: TGCACATTATTTATGCA at -132 (score 4.9). Genes: dppA (RPA1473): Dipeptide ABC transporter, substrate-binding component; dppB (RPA1472): Dipeptide ABC transporter, permease component 1; dppC (RPA1471): Dipeptide ABC transporter, permease component 2; dppDE (RPA1470): Dipeptide ABC transporter, ATP-binding component.
